Pathway figure: Characterization of complex transporter-mediated model of carbon allocation and energy supply for oil synthesis in developing P
Paper: Comprehensive evaluation of fuel properties and complex regulation of intracellular transporters for high oil production in developing seeds of Prunus sibirica for woody biodiesel. Jia Wang, et al. Biotechnol Biofuels. 2019;12:6. PMC6318995, Fig. 7
Text mining of the figure suggests these Homo sapiens genes: MAL, ABCB9, PC, LPA, PEPC

Caption: Characterization of complex transporter-mediated model of carbon allocation and energy supply for oil synthesis in developing P. sibirica seeds. The identified intracellular metabolite transport routes of carbon allocation and energy supply for oil synthesis are mainly based on a combination of our previous 454 sequencing data analysis and qRT-PCR detection. The background color distinguishes different subcellular locations and/or pathways as follows: Light green signifies a direct involvement in glyoxysomal glyoxylate cycle and β-oxidation; light blue signifies a cytosolic location; yellow signifies mitochondrial TCA cycle; orange signifies plastidial glycolysis and OPPP; light purple signifies the vacuole; pink signifies the ER membrane. Dark purple arrows represent the transports of metabolite and energy across intracellular membrane by specific transporters. All transporters involved in carbon flux allocation and energy provision for oil synthesis and TAG mobilization are shown in yellow. Abbreviations for the transporters, enzymes and metabolites are as follows: AAC ATP/ADP carrier, ACBP acyl-CoA-binding protein, ACO aconitase, ACX acyl-CoA oxidase, ADNT adenine nucleotide carrier, AtUTr nucleotide sugar transporter, BASS pyruvate (PYR) carrier (bile acid: sodium symporter family protein), BOU acetyl-carnitine/carnitine carrier, BT1L adenine nucleotide uniporter, CN cetane number, CFPP cold filter plugging point, CP cloud point, CTS COMATOSE, CYS citrate synthase, D density, DIC dicarboxylate carrier, DTC dicarboxylate/tricarboxylate carrier, ER endoplasmic reticulum, ER-ANT1 ER membrane ATP transporter, F6P fructose-6-phosphate, FAMEs FA methyl esters, FAX FA exporter, GAP glyceraldehyde 3-phosphate, GLT glycolipid transporter, GPT glucose-6-phosphate (G6P) transporter, ICL isocitrate lyase, IV iodine value, KAT 3-ketoacyl-CoA thiolase, KV kinematic viscosity, LACS long-chain acyl-CoA synthase, LTPs lipid transfer proteins, MLS malate (Mal) synthase, gMDH glyoxysomal NAD-Mal dehydrogenase, MPC1 PYR carrier, NTT nucleoside triphosphate (NTP) transporter, OPPP oxidative pentose phosphate pathway, OS oxidation stability, PC phosphatidylcholine, PEPCK phosphoenolpyruvate (PEP) carboxykinase, PHT phosphate (Pi) transporter, PIC Pi carriers, PNC peroxisomal adenine nucleotide carrier, PPT PEP transporter, PRK phosphoribulokinase, RBCS ribulose-1,5-bisphosphate carboxylase/oxygenase (Rubisco) small subunit, RPE ribulose-5-phosphate (Ru5P) epimerase, RPI ribose 5-phosphate isomerase, SBP sedoheptulose-bisphosphatase, SDP1 sugar dependent 1, SFC succinate (SUC)/fumarate carrier, SUT sucrose transporter, TA transaldolase, TAG triacylglycerol, TAGL TAG lipase, TCA tricarboxylic acid, TK transketolase, TMT tonoplast monosaccharide transporter, TPT triose phosphate (TP) transporter, VGT vacuolar glucose transporter, XPT xylulose 5-phosphate (X5P)/phosphate transporter
